Relations of Homo sapiens SERTM2 in Comparative Toxicogenomics Database, through Pathway Commons

SERTM2 is affected by bisphenol A [PMID 31601247]; doxorubicin [PMID 29803840].